Detoxification of itaconate in macrophages (Human).
GO-CAM causal activity model. Organism: Homo sapiens.

Activities:
1. aconitate decarboxylase activity, enabled by ACOD1 [direct assay: PMID 35662396]
   occurs in: mitochondrion (part of macrophage) [GO_REF:0000024]
   output: itaconate(2-) [PMID 35662396]
   part of: cellular response to lipopolysaccharide [PMID 35662396]
2. acid-thiol ligase activity, enabled by catalytic complex (made of SUCLA2, SUCLG1) [direct assay: PMID 40108300]
   itaconate(2-) + coenzyme A(4-) => itaconyl-CoA(5-) [PMID 40108300]
   occurs in: mitochondrion [PMID 15877282]
   part of: toxic metabolite repair [PMID 40108300]
3. itaconyl-CoA hydratase activity, enabled by AUH [author statement supported by traceable reference: PMID 29056341]
   itaconyl-CoA(5-) => (3S)-citramalyl-CoA(5-)
   occurs in: mitochondrion (part of macrophage) [GO_REF:0000024]
   part of: toxic metabolite repair [PMID 29056341]
4. (S)-citramalyl-CoA lyase activity, enabled by CLYBL [direct assay: PMID 29056341]
   (3S)-citramalyl-CoA(5-) => pyruvate + acetyl-CoA(4-) [PMID 29056341]
   occurs in: mitochondrion [PMID 24334609]
   part of: toxic metabolite repair [PMID 29056341]

Gene products: ACOD1, AUH, CLYBL, SUCLA2, SUCLG1